YPR1 (SGD:S000002776)
GO-CAM causal activity model. Organism: Saccharomyces cerevisiae S288C.

Annotated activities:
- YPR1 has aldose reductase (NADPH) activity; input D-xylose [direct assay: PMID 11306085]
- YPR1 has aldose reductase (NADPH) activity; input D-glucose [direct assay: PMID 11306085]
- YPR1 has aldose reductase (NADPH) activity; input glyceraldehyde [direct assay: PMID 11306085]
- YPR1 has carbonyl reductase (NADPH) activity [direct assay: PMID 19016485]
- YPR1 acts in cellular response to oxidative stress [genetic interaction: PMID 17919749]
- YPR1 acts in D-xylose catabolic process [direct assay: PMID 12271459]
- YPR1 acts in arabinose catabolic process [direct assay: PMID 12271459]
Other statements:
- YPR1 (located in cytoplasm) [high throughput direct assay: PMID 14562095]
- YPR1 (located in nucleus) [high throughput direct assay: PMID 14562095]